Organism: Prochlorococcus marinus (strain MIT 9312)

Member: Phosphomethylpyrimidine synthase, gene thiC (PMT9312_1704), UniProt Q318D0, EC 4.1.99.17
  5-amino-1-(5-phospho-beta-D-ribosyl)imidazole + S-adenosyl-L-methionine = 4-amino-2-methyl-5-(phosphooxymethyl)pyrimidine + CO + 5'-deoxyadenosine + formate + L-methionine + 3 H(+) [RHEA:24840]
  Cofactors: [4Fe-4S] cluster
  Function: Catalyzes the synthesis of the hydroxymethylpyrimidine phosphate (HMP-P) moiety of thiamine from aminoimidazole ribotide (AIR) in a radical S-adenosyl-L-methionine (SAM)-dependent reaction.
  Evidence for the pathway: by sequence model
Member: Thiazole synthase, gene thiG1 (PMT9312_1757), UniProt Q317X8, EC 2.8.1.10
  [ThiS sulfur-carrier protein]-C-terminal-Gly-aminoethanethioate + 2-iminoacetate + 1-deoxy-D-xylulose 5-phosphate = [ThiS sulfur-carrier protein]-C-terminal Gly-Gly + 2-[(2R,5Z)-2-carboxy-4-methylthiazol-5(2H)-ylidene]ethyl phosphate + 2 H2O + H(+) [RHEA:26297]
  Location: Cytoplasm
  Function: Catalyzes the rearrangement of 1-deoxy-D-xylulose 5-phosphate (DXP) to produce the thiazole phosphate moiety of thiamine. Sulfur is provided by the thiocarboxylate moiety of the carrier protein ThiS. In vitro, sulfur can be provided by H(2)S.
  Evidence for the pathway: by sequence model

Pathway: thiamine diphosphate biosynthesis (cofactor biosynthesis) in Prochlorococcus marinus (strain MIT 9312).
